# GPI-anchor transamidase subunit U
KEGG ortholog K05293
Symbol: PIGU

[Pathways]
Glycosylphosphatidylinositol (GPI)-anchor biosynthesis (map00563)
Metabolic pathways (map01100)

[Diseases]
Inherited glycosylphosphatidylinositol deficiencies (H01489)

[Genes in model organisms]
Homo sapiens (human): PIGU
Mus musculus (house mouse): Pigu
Drosophila melanogaster (fruit fly): PIG-U
Caenorhabditis elegans (nematode): pigu-1
Saccharomyces cerevisiae (budding yeast): GAB1
Arabidopsis thaliana (thale cress): AT1G12730, AT1G63110
Rattus norvegicus (rat): Pigu
Danio rerio (zebrafish): pigu
Schizosaccharomyces pombe (fission yeast): gab1
Oryza sativa japonica (Japanese rice): 107276856, 4330366

[References]
Hong Y et al. Human PIG-U and yeast Cdc91p are the fifth subunit of GPI transamidase that attaches GPI-anchors to proteins. Mol Biol Cell 14:1780-9 (2003) doi:10.1091/mbc.E02-12-0794
